A KEGG ortholog group

Pathways:
Virion - Herpesvirus (map03266)

Functional classification:
KEGG Orthology (KO) > Brite Hierarchies > Viral protein families > Viral proteins
Viral proteins > dsDNA viruses > Human herpes simplex virus 1/2

This ortholog is Herpesviridae triplex capsid protein 2.
KEGG ortholog K26016
Symbol: VP23, UL18

References:
Okoye ME et al. Functional analysis of the triplex proteins (VP19C and VP23) of herpes simplex virus type 1. J Virol 80:929-40 (2006) doi:10.1128/JVI.80.2.929-940.2006
